MNXR206736: reaction in the MetaNetX namespace

Reaction: S-adenosyl-L-homocysteine (MNXM1102167) + Phosphatidylcholine (MNXM1564056) = S-adenosyl-L-methionine (MNXM1363767) + Phosphatidyl-N-dimethylethanolamine (MNXM1563627)
Mass and charge balanced.
Compounds:
- S-adenosyl-L-homocysteine (MNXM1102167; chebi:57856), C14H20N6O5S, charge 0, SMILES NC1=NC=NC2=C1N=CN2[C@@H]1O[C@H](CSCC[C@H]([NH3+])C(=O)[O-])[C@@H](O)[C@H]1O
- Phosphatidylcholine (MNXM1564056; vmhM:pchol_hs), C10H18NO8P*2, charge 0, SMILES [*]C(=O)OCC(COP(=O)([O-])OCC[N+](C)(C)C)OC([*])=O
- S-adenosyl-L-methionine (MNXM1363767; chebi:59789), C15H23N6O5S, charge 1, SMILES C[S+](CC[C@H]([NH3+])C(=O)[O-])C[C@H]1O[C@@H](N2C=NC3=C2N=CN=C3N)[C@H](O)[C@@H]1O
- Phosphatidyl-N-dimethylethanolamine (MNXM1563627; vmhM:C04308), C9H15NO8P*2, charge -1, SMILES [*]C(=O)OCC(COP(=O)([O-])OCCN(C)C)OC([*])=O

The same reaction in each source database:
- VMH RE3511C: S-Adenosyl-L-methionine + Phosphatidyl-N-dimethylethanolamine => S-Adenosyl-L-homocysteine + Phosphatidylcholine
- VMH RE3511M: S-Adenosyl-L-methionine + Phosphatidyl-N-dimethylethanolamine => S-Adenosyl-L-homocysteine + Phosphatidylcholine
- VMH RE3511R: S-Adenosyl-L-methionine + Phosphatidyl-N-dimethylethanolamine => S-Adenosyl-L-homocysteine + Phosphatidylcholine
